MNXR100562: hydroxyarchaetidylinositol hydrogenase

Reaction: 7 NADP(+) + 2-O-(3'-hydroxyl)phytanyl-3-O-phytanyl-sn-glycero-1-phospho-1'-myo-inositol = 2-O-(3'hydroxy)geranyl-3-O-geranyl-sn-glycero-1-phospho-myo-inositol + 7 NADPH
Not balanced or not checked.

The same reaction in each source database:
- BiGG HATIH: 7 Nicotinamide adenine dinucleotide phosphate + 2-O-(3'-hydroxyl)phytanyl-3-O-phytanyl-sn-glycero-1-phospho-myo-inositol = 7 H+ + 7 Nicotinamide adenine dinucleotide phosphate - reduced + 2-O-(3'hydroxy)geranyl-3-O-geranyl-sn-glycero-1-phospho-myo-inositol
- ModelSEED rxn10555 (hydroxyarchaetidylinositol hydrogenase; HATIH): 7 NADPH + 7 H+ + 2-O-(3'hydroxy)geranyl-3-O-geranyl-sn-glycero-1-phospho-myo-inositol = 7 NADP + 2-O-(3'-hydroxyl)phytanyl-3-O-phytanyl-sn-glycero-1-phospho-myo-inositol
